# ATP-dependent Lon protease
KEGG ortholog K01338
Symbol: lon
EC: 3.4.21.53

Pathways
* Cell cycle - Caulobacter (map04112)

Functional classification
* KEGG Orthology (KO) > Brite Hierarchies > Protein families: metabolism > Peptidases and inhibitors
* Enzymes > 3. Hydrolases > 3.4  Acting on peptide bonds (peptidases) > 3.4.21  Serine endopeptidases > 3.4.21.53  endopeptidase La
* Peptidases and inhibitors > Serine peptidases > Family S16: lon protease family

Genes in model organisms
* Homo sapiens (human): LONP2
* Mus musculus (house mouse): Lonp2
* Arabidopsis thaliana (thale cress): LON2
* Escherichia coli K-12 MG1655: lon
* Bacillus subtilis subsp. subtilis 168: lonA
* Rattus norvegicus (rat): Lonp2
* Danio rerio (zebrafish): lonp2
* Oryza sativa japonica (Japanese rice): OsJ_30122
* Pseudomonas aeruginosa PAO1: PA0779, lon

Cross-references
* COG: COG0466

References
* Curtis PD and Brun YV. Getting in the loop: regulation of development in Caulobacter crescentus. Microbiol Mol Biol Rev 74:13-41 (2010) PMID:20197497 [Caulobacter]
* Thomas CD et al. Controlled high-level expression of the lon gene of Escherichia coli allows overproduction of Lon protease. Gene 136:237-42 (1993) PMID:8294008
